waaC, ADP-heptose:LPS heptosyl transferase I (Escherichia coli K-12)
============================================================

Lipid-related gene in the LIPID MAPS Proteome Database (LMP007592). Gene ID 948136. UniProt P24173.

Synonyms: ECK3611; JW3596; rfaC; yibC
Summary: Overexpression causes abnormal biofilm architecture. [More information is available at EcoGene: EG11189]. The lipopolysaccharide of Escherichia coli K-12 consists of two major components: the hydrophobic lipid A moiety inserted into the outer membrane and the phosphorylated core oligosaccharide . [More information is available at EcoCyc: EG11189].
Function: Heptose transfer to the lipopolysaccharide core. It transfers the innermost heptose to [4'-P](3-deoxy-D-manno- octulosonic acid)2-IVA.
Pathway: Bacterial outer membrane biogenesis; LPS core biosynthesis.
Similarity: Belongs to the glycosyltransferase 9 family. {ECO:0000305}.
KEGG pathways: Lipopolysaccharide biosynthesis; Metabolic pathways
BioCyc pathways: Lipid A-core biosynthesis; superpathway of lipopolysaccharide biosynthesis
GO function: lipopolysaccharide heptosyltransferase activity (IDA)
GO process: lipopolysaccharide core region biosynthetic process (IMP)
Domains: Glyco_trans_9; LipoPS_heptosylTferase-I